MNXR197478: reaction in the MetaNetX namespace

Reaction: Cyanidin 3-O-glucoside (MNXM1371016) + 1-O-(4-hydroxy-3-methoxybenzoyl)-beta-D-glucose (MNXM97184) = Cyanin (MNXM1371152) + H(+) (MNXM1) + vanillate (MNXM982)
Mass and charge balanced.
Compounds:
- Cyanidin 3-O-glucoside (MNXM1371016; seedM:cpd05511), C21H20O11, charge 0, SMILES O=C1C=C(O)C=C2OC(C3=CC=C(O)C(O)=C3)=C(O[C@@H]3O[C@H](CO)[C@@H](O)[C@H](O)[C@H]3O)C=C12
- 1-O-(4-hydroxy-3-methoxybenzoyl)-beta-D-glucose (MNXM97184; chebi:71512), C14H18O9, charge 0, SMILES COC1=C(O)C=CC(C(=O)O[C@@H]2O[C@H](CO)[C@@H](O)[C@H](O)[C@H]2O)=C1
- Cyanin (MNXM1371152; seedM:cpd05546), C27H30O16, charge 0, SMILES O=C1C=C2OC(C3=CC=C(O)C(O)=C3)=C(O[C@@H]3O[C@H](CO)[C@@H](O)[C@H](O)[C@H]3O)C=C2C(O[C@@H]2O[C@H](CO)[C@@H](O)[C@H](O)[C@H]2O)=C1
- H(+) (MNXM1; mnx:PROTON), H, charge 1, SMILES [H+]
- vanillate (MNXM982; chebi:16632), C8H7O4, charge -1, SMILES COC1=C(O)C=CC(C(=O)[O-])=C1

The same reaction in each source database:
- ModelSEED rxn44178: Cyanidin 3-O-glucoside + 1-O-Vanilloyl-beta-D-glucose = H+ + Vanillate + cyanidin-3,5-diglucoside
